Protein: PPP2R5D (protein phosphatase 2 regulatory subunit B'delta)
Species: Homo sapiens
Database: PhosphoSitePlus regulatory sites
Protein type: Motility/polarity/chemotaxis; PHOSPHATASE; Protein phosphatase, regulatory subunit
UniProt: Q14738

Modified sites with a known effect (2):
- S60 phosphorylation: PSSNKRPsNSTPPPT | function: molecular association, regulation; phosphorylation | process: cell cycle regulation | protein binding: PPP2CA (induced) | note: enhances dephosphorylation of Cdc25C | PMID 17110335
- S573 phosphorylation: KVLLRRKsELPQDVY | function: enzymatic activity, inhibited | note: PP1 inactivates | PMID 30115685
